Ubiquinone biosynthesis in Eremothecium gossypii (strain ATCC 10895 / CBS 109.51 / FGSC 9923 / NRRL Y-1056) (Yeast) (Ashbya gossypii)

Class: Cofactor biosynthesis

Member: Ubiquinone biosynthesis protein COQ4, mitochondrial, gene COQ4 (AGL103W), UniProt Q751B5, EC 4.1.1.130
  a 4-hydroxy-3-methoxy-5-(all-trans-polyprenyl)benzoate + H(+) = a 2-methoxy-6-(all-trans-polyprenyl)phenol + CO2 [RHEA:81179]
  Cofactors: Zn(2+)
  Location: Mitochondrion inner membrane; Peripheral membrane protein; Matrix side
  Function: Lyase that catalyzes the C1-decarboxylation of 4-hydroxy-3-methoxy-5-(all-trans-polyprenyl)benzoic acid into 2-methoxy-6-(all-trans-polyprenyl)phenol during ubiquinone biosynthesis.
  Evidence for the pathway: by sequence model
Member: Ubiquinone biosynthesis protein COQ9, mitochondrial, gene COQ9 (ACL147W), UniProt Q75CR6
  Location: Mitochondrion
  Function: Membrane-associated protein that warps the membrane surface to access and bind aromatic isoprenes with high specificity, including ubiquinone (CoQ) isoprene intermediates and presents them directly to COQ7, therefore facilitating the COQ7-mediated hydroxylase step. Participates in the biosynthesis of coenzyme Q, also named ubiquinone, an essential lipid-soluble electron transporter for aerobic cellular respiration.
  Evidence for the pathway: by similarity
